Relations between molecules in a Homo sapiens pathway from PathBank.
The pairs below are inferred automatically from reactions and complexes. Any citations are for those, not for the pair itself.

ABAT catalyses a step that precedes the step catalysed by ALDH2, AOX1; ALDH6A1 [PMID 1527093, 6418146, 10947204, 11238307, 15304357].
ACAA2 catalyses a step that precedes the step catalysed by ACAT1 [PMID 676035, 3709573, 4721607, 7649996, 7775433, 7923814 and 14 more]; ALDH6A1 [PMID 1527093, 4721607, 6418146, 7649996, 7775433, 7923814 and 11 more]; DBT [PMID 1429740, 2188967, 2914958, 4721607, 7649996, 7775433 and 15 more]; HMGCS2 [PMID 7649996, 7775433, 7893153, 7923814, 9469587, 9568246 and 10 more]; PCCA, PCCB [PMID 3460076, 8188292, 9469587, 9819701, 10407780].
ACAD8 catalyses a step that precedes the step catalysed by ACADM, ACADS, ACADSB; ECHS1 [PMID 2565344, 3035565, 7558027, 7698750, 8276399, 8824301 and 8 more].
ACADM catalyses a step that precedes the step catalysed by ACAD8, ACADSB [PMID 1047780, 2565344, 3035565, 7698750, 8276399, 8973539 and 10 more]; ACADS [PMID 1047780, 2565344, 3035565, 7698750, 8276399, 8973539 and 9 more]; ECHS1 [PMID 1047780, 2565344, 3035565, 3597357, 7558027, 7698750 and 19 more]; IVD [PMID 1047780, 8973539, 9214289, 9469587, 9819701, 10407780 and 1 more].
ACADS catalyses a step that precedes the step catalysed by ACAD8, ACADSB [PMID 2565344, 3035565, 7698750, 8276399, 12359132, 12359260 and 1 more]; ACADM [PMID 2565344, 3035565, 7698750, 8276399, 12359132, 12359260 and 3 more]; ECHS1 [PMID 2565344, 3035565, 3597357, 7558027, 7698750, 8276399 and 9 more]; IVD.
ACADSB catalyses a step that precedes the step catalysed by ACAD8 [PMID 1047780, 2565344, 3035565, 7698750, 8276399, 8973539 and 8 more]; ACADM [PMID 1047780, 1730577, 1912723, 2565344, 3035565, 7318031 and 14 more]; ACADS [PMID 1047780, 2565344, 3035565, 7698750, 8276399, 8973539 and 9 more]; ECHS1 [PMID 1047780, 1730577, 1912723, 1988037, 2112956, 2565344 and 21 more]; IVD [PMID 1047780, 8973539, 9214289, 9469587, 9819701, 10407780 and 1 more].
ACAT1 catalyses a step that precedes the step catalysed by ACAA2 [PMID 676035, 3597357, 3709573, 4062874, 4721607, 7649996 and 17 more]; ALDH2; ALDH6A1 [PMID 676035, 1527093, 6418146, 10947204, 17371050, 20167786 and 1 more]; BCKDHA, DBT [PMID 676035, 1429740, 2188967, 2365818, 2914958, 3718468 and 8 more]; BCKDHB [PMID 676035, 1429740, 2188967, 2365818, 2699399, 2914958 and 10 more]; DLD [PMID 676035, 1429740, 1542694, 2188967, 2365818, 2914958 and 19 more]; HMGCS2 [PMID 676035, 3709573, 5725512, 7893153, 11479731, 17371050]; OXCT1 [PMID 10964512, 11756565].
ALDH6A1 catalyses a step that precedes the step catalysed by ACADM [PMID 1527093, 2565344, 3035565, 7698750, 8276399, 10947204 and 3 more]; ACAT1 [PMID 676035, 1527093, 6418146, 10947204, 17371050]; HMGCS2 [PMID 1527093, 6418146, 7893153, 10947204]; MCCC1, MCCC2 [PMID 10947204, 11170888]; PCCA, PCCB [PMID 1527093, 3460076, 6765947, 8188292, 8434582, 10947204 and 2 more].
AUH catalyses a step that precedes the step catalysed by HMGCL [PMID 3082934, 8027038, 11129331, 11738050, 12434311].
BCAT1 catalyses a step that precedes the step catalysed by BCKDHA, BCKDHB [PMID 2365818, 6933702, 9621512].
BCKDHA catalyses a step that precedes the step catalysed by BCKDHB [PMID 1429740, 2699399, 2914958, 9665099]; PCCA, PCCB [PMID 3718468, 8434582].
BCKDHB catalyses a step that precedes the step catalysed by BCKDHA; PCCA, PCCB [PMID 3718468, 8434582].
DBT catalyses a step that precedes the step catalysed by ACAD8 [PMID 1429740, 2365818, 2914958, 11013134]; ACADM [PMID 1429740, 2914958, 11013134]; ACADSB [PMID 1429740, 2914958, 9621512, 11013134]; ACADS, DLD; IVD [PMID 1429740, 2365818, 2914958, 7640268, 9214289]; PCCA, PCCB [PMID 3718468, 8434582].
DLD catalyses a step that precedes the step catalysed by BCKDHA, HSD17B10; BCKDHB [PMID 1429740, 2699399, 2914958, 9665099, 15355973]; HMGCS2 [PMID 3174635, 7893153, 9045657, 11479731, 12372595, 16049940 and 1 more]; PCCA, PCCB [PMID 3718468, 8434582].
ECHS1 catalyses a step that precedes the step catalysed by ABAT; ACADM [PMID 1047780, 2565344, 3035565, 7698750, 7923814, 8188708 and 15 more]; ALDH2 [PMID 12654921, 20195903, 20490924]; ALDH6A1 [PMID 1527093, 6418146, 8188708, 10947204, 11580916]; AOX1 [PMID 4452359, 6137188, 7567999, 7834997, 8962082, 11750882]; HIBCH [PMID 8824301, 13457352, 26251176]; HMGCS2 [PMID 7893153, 20195903, 20490924]; HSD17B10 [PMID 1121275, 4452359, 6137188, 7558027, 7567999, 7649996 and 26 more].
HIBADH catalyses a step that precedes the step catalysed by ABAT [PMID 7527207, 16466957]; ALDH2, AOX1; ALDH6A1 [PMID 1527093, 7527207, 10947204, 13416257, 16466957].
HIBCH catalyses a step that precedes the step catalysed by ACAA2 [PMID 13457352, 18371312]; ACAT1 [PMID 3709573, 5725512, 8824301, 13457352, 17371050]; ALDH2, ECHS1; ALDH6A1 [PMID 1527093, 8824301, 10947204, 13457352]; BCKDHA, BCKDHB, DBT [PMID 2188967, 2365818, 3718468, 7918575, 8824301, 9621512 and 4 more]; DLD [PMID 2188967, 2365818, 3174635, 3718468, 7918575, 8076640 and 12 more]; HIBADH [PMID 8824301, 13416257, 13457352, 16466957].
HMGCL catalyses a step that precedes the step catalysed by ACAA2 [PMID 4721607, 7649996, 7775433, 7923814, 8241273, 8440722 and 10 more]; ACAT1 [PMID 676035, 8027038, 8440722, 11129331, 17371050, 20167786 and 1 more]; HMGCS2 [PMID 7893153, 8027038, 8440722, 11129331, 11479731]; OXCT1 [PMID 6016620, 8027038, 8440722, 8751852, 10964512, 11129331 and 1 more].
HMGCS2 catalyses a step that precedes the step catalysed by ACAA2 [PMID 7649996, 7775433, 7893153, 7923814, 9469587, 9568246 and 10 more]; ACADSB, ALDH2; ACAT1 [PMID 676035, 3709573, 5725512, 7893153, 11479731, 17371050]; ALDH6A1 [PMID 1527093, 6418146, 7893153, 10947204, 11479731]; BCKDHA, DBT [PMID 1429740, 2188967, 2365818, 2914958, 3718468, 7893153 and 6 more]; BCKDHB [PMID 1429740, 2188967, 2365818, 2699399, 2914958, 3718468 and 8 more]; DLD [PMID 1429740, 1542694, 2188967, 2365818, 2914958, 3174635 and 17 more]; HMGCL [PMID 7893153, 8027038, 8440722, 11129331, 11479731].
HSD17B10 catalyses a step that precedes the step catalysed by ACAA2 [PMID 7567999, 7649996, 7775433, 7846063, 7923814, 7946524 and 15 more]; ALDH2, DLD; HMGCS2 [PMID 7893153, 17143551, 17143552].
IVD catalyses a step that precedes the step catalysed by ACADM, ACADS, ACADSB.
MCEE catalyses a step that precedes the step catalysed by MMUT [PMID 1346616, 1670635, 1970180, 1977311, 2567699, 7909321 and 13 more].
MMUT catalyses a step that precedes the step catalysed by OXCT1 [PMID 1346616, 2567699, 6016620, 8751852, 8990001, 10964512 and 7 more].
OXCT1 catalyses a step that precedes the step catalysed by ACAA2 [PMID 18371312]; ACAT1 [PMID 3709573, 6016620, 8751852, 10964512, 11756565, 17371050]; HMGCS2 [PMID 6016620, 7893153, 8751852, 10964512, 11479731, 11756565].
Each of PCCA, PCCB catalyses a step that precedes the step catalysed by MCEE [PMID 3460076, 6765947, 8188292, 8434582, 11481338, 13752080 and 2 more].
Coenzyme A is consumed under control of ACAA2, ALDH6A1, DBT.
acetoacetic acid is consumed under control of OXCT1 [PMID 8751852, 11756565].
acetoacetyl-CoA is consumed under control of HMGCS2.
acetyl-CoA is consumed under control of ACAT1, HMGCS2.
water is consumed under control of ALDH2, ALDH6A1, HMGCS2.
succinyl-CoA is consumed under control of OXCT1.
(2S,3S)-3-hydroxy-2-methylbutanoyl-CoA is consumed under control of HSD17B10 [PMID 12696021, 15342248].
(R)-methylmalonyl-CoA is consumed under control of MMUT [PMID 1670635, 1970180, 1977311, 2567699, 7909321, 8990001 and 10 more].
(S)-methylmalonyl-CoA is consumed under control of MCEE [PMID 11481338, 13934211].
(3S)-3-hydroxy-3-methylglutaryl-CoA is consumed under control of HMGCL [PMID 8440722, 11111079, 11129331].
2-methylacetoacetyl-CoA is consumed under control of ACAA2, HSD17B10.
2-methylbutanoyl-CoA is consumed under control of ACADM, ACADS, ACADSB.
2-methylcrotonoyl-CoA is consumed under control of ACADM, ECHS1.
isobutyryl-CoA is consumed under control of ACAD8, ACADM, ACADS, ACADSB.
3-methylbut-2-enoyl-CoA is consumed under control of ACADM, MCCC1, MCCC2.
isovaleryl-CoA is consumed under control of ACADM, IVD.
trans-3-methylglutaconyl-CoA is consumed under control of AUH [PMID 3082934, 11738050, 12434311].
propionyl-CoA is consumed under control of PCCA, PCCB [PMID 6765947, 13752080, 16023992].
Each of L-leucine, L-valine, L-isoleucine is consumed under control of BCAT1 [PMID 6933702, 9165094].
NAD(+) is consumed under control of ALDH2, ALDH6A1, DLD.
Each of L-glutamic acid, (S)-3-aminoisobutyric acid is consumed under control of ABAT.
Each of 3-methyl-2-oxobutanoic acid, lipoamide, 3-methyl-2-oxovaleric acid, 4-methyl-2-oxopentanoic acid, 2-methyl-1-hydroxypropylthiamine diphosphate, 3-Methyl-1-hydroxybutyl-ThPP, thiamine(1+) diphosphate is consumed under control of BCKDHA, BCKDHB.
hydrogencarbonate is consumed under control of MCCC1, MCCC2 [PMID 7059658, 7356336, 11170888, 11181649, 11406611, 16023992]; PCCA, PCCB [PMID 3460076, 8188292, 8434582].
Each of S(8)-(2-methylpropanoyl)dihydrolipoamide, S(8)-(3-methylbutanoyl)dihydrolipoamide, S(8)-(2-methylbutanoyl)dihydrolipoamide is consumed under control of DBT.
dihydrolipoamide is consumed under control of DLD [PMID 15355973].
methacrylyl-CoA is consumed under control of ACADM; ECHS1 [PMID 9073515, 26251176].
(S)-methylmalonaldehydic acid is consumed under control of ABAT, ALDH2, ALDH6A1, AOX1.
(S)-3-hydroxyisobutyryl-CoA is consumed under control of HIBCH [PMID 8824301].
3-hydroxyisovaleryl-CoA is consumed under control of ECHS1.
2-oxoglutaric acid is consumed under control of ABAT, BCAT1.
(S)-3-hydroxyisobutyric acid is consumed under control of ECHS1, HIBADH.
Coenzyme A is used to produce 2-methylbutanoyl-CoA, NADH, acetyl-CoA, dihydrolipoamide, hydrogencarbonate, isobutyryl-CoA, isovaleryl-CoA, propionyl-CoA.
Each of acetoacetic acid, succinyl-CoA is used to produce acetoacetyl-CoA, succinic acid.
acetoacetyl-CoA is used to produce (3S)-3-hydroxy-3-methylglutaryl-CoA, Coenzyme A.
acetyl-CoA is used to produce (3S)-3-hydroxy-3-methylglutaryl-CoA, Coenzyme A, acetoacetyl-CoA.
water is used to produce (3S)-3-hydroxy-3-methylglutaryl-CoA, Coenzyme A, NADH, methylmalonic acid, propionyl-CoA; hydrogencarbonate [PMID 7011879, 7574487, 7672338, 10677517, 10938543, 11101628 and 10 more].
(2S,3S)-3-hydroxy-2-methylbutanoyl-CoA is used to produce 2-methylacetoacetyl-CoA [PMID 12696021, 15342248].
(R)-methylmalonyl-CoA is used to produce succinyl-CoA.
(S)-methylmalonyl-CoA is used to produce (R)-methylmalonyl-CoA [PMID 11481338, 13934211].
(3S)-3-hydroxy-3-methylglutaryl-CoA is used to produce acetoacetic acid [PMID 8440722]; acetyl-CoA.
2-methylacetoacetyl-CoA is used to produce acetyl-CoA; (2S,3S)-3-hydroxy-2-methylbutanoyl-CoA [PMID 12696021, 15342248]; propionyl-CoA [PMID 17371050].
2-methylbutanoyl-CoA is used to produce 2-methylcrotonoyl-CoA.
2-methylcrotonoyl-CoA is used to produce (2S,3S)-3-hydroxy-2-methylbutanoyl-CoA, 2-methylbutanoyl-CoA.
isobutyryl-CoA is used to produce methacrylyl-CoA.
3-methylbut-2-enoyl-CoA is used to produce isovaleryl-CoA, trans-3-methylglutaconyl-CoA.
Each of isovaleryl-CoA, 3-hydroxyisovaleryl-CoA is used to produce 3-methylbut-2-enoyl-CoA.
trans-3-methylglutaconyl-CoA is used to produce (3S)-3-hydroxy-3-methylglutaryl-CoA.
propionyl-CoA is used to produce (S)-methylmalonyl-CoA [PMID 6765947, 13752080, 16023992].
L-leucine is used to produce 4-methyl-2-oxopentanoic acid, L-glutamic acid.
NAD(+) is used to produce NADH, hydrogencarbonate, hydron, lipoamide, methylmalonic acid, propionyl-CoA.
L-glutamic acid is used to produce (S)-3-aminoisobutyric acid, 2-oxoglutaric acid.
L-valine is used to produce 3-methyl-2-oxobutanoic acid, L-glutamic acid.
Each of 3-methyl-2-oxobutanoic acid, 3-methyl-2-oxovaleric acid is used to produce 2-methyl-1-hydroxypropylthiamine diphosphate.
L-isoleucine is used to produce 3-methyl-2-oxovaleric acid, L-glutamic acid.
lipoamide is used to produce S(8)-(2-methylbutanoyl)dihydrolipoamide, S(8)-(2-methylpropanoyl)dihydrolipoamide, S(8)-(3-methylbutanoyl)dihydrolipoamide [PMID 11839747, 12387880, 15576032]; thiamine(1+) diphosphate.
hydrogencarbonate is used to produce (S)-methylmalonyl-CoA; trans-3-methylglutaconyl-CoA [PMID 7356336, 11181649, 11406611, 16023992].
S(8)-(2-methylpropanoyl)dihydrolipoamide is used to produce isobutyryl-CoA; dihydrolipoamide [PMID 1429740, 1943690, 2699399, 7963542, 9665099, 10966480].
dihydrolipoamide is used to produce NADH, hydron; lipoamide [PMID 15355973].
S(8)-(3-methylbutanoyl)dihydrolipoamide is used to produce isovaleryl-CoA; dihydrolipoamide [PMID 1943690].
methacrylyl-CoA is used to produce isobutyryl-CoA; (S)-3-hydroxyisobutyryl-CoA [PMID 9073515, 26251176].
(S)-methylmalonaldehydic acid is used to produce (S)-3-aminoisobutyric acid, 2-oxoglutaric acid, NADH, hydrogen peroxide, hydrogencarbonate, methylmalonic acid, propionyl-CoA.
(S)-3-hydroxyisobutyryl-CoA is used to produce (S)-3-hydroxyisobutyric acid, Coenzyme A.
S(8)-(2-methylbutanoyl)dihydrolipoamide is used to produce 2-methylbutanoyl-CoA; dihydrolipoamide [PMID 1943690].
methylmalonic acid is used to produce (R)-methylmalonyl-CoA.
2-oxoglutaric acid is used to produce (S)-methylmalonaldehydic acid, 3-methyl-2-oxobutanoic acid, 3-methyl-2-oxovaleric acid, 4-methyl-2-oxopentanoic acid, L-glutamic acid.
(S)-3-aminoisobutyric acid is used to produce (S)-methylmalonaldehydic acid, L-glutamic acid.
(S)-3-hydroxyisobutyric acid is used to produce (S)-methylmalonaldehydic acid.
4-methyl-2-oxopentanoic acid is used to produce 3-Methyl-1-hydroxybutyl-ThPP.
2-methyl-1-hydroxypropylthiamine diphosphate is used to produce S(8)-(2-methylbutanoyl)dihydrolipoamide, S(8)-(2-methylpropanoyl)dihydrolipoamide, thiamine(1+) diphosphate.
3-Methyl-1-hydroxybutyl-ThPP is used to produce S(8)-(3-methylbutanoyl)dihydrolipoamide, thiamine(1+) diphosphate.
thiamine(1+) diphosphate is used to produce 2-methyl-1-hydroxypropylthiamine diphosphate, 3-Methyl-1-hydroxybutyl-ThPP.
ABAT controls production of (S)-3-aminoisobutyric acid, (S)-methylmalonaldehydic acid, 2-oxoglutaric acid, L-glutamic acid.
ACAA2 controls production of acetyl-CoA, propionyl-CoA.
ACAD8 controls production of methacrylyl-CoA [PMID 9889013, 11013134, 12359132, 14752098].
ACADM controls production of 2-methylbutanoyl-CoA, 2-methylcrotonoyl-CoA, 3-methylbut-2-enoyl-CoA, isobutyryl-CoA, isovaleryl-CoA; methacrylyl-CoA [PMID 11013134].
ACADS controls production of 2-methylcrotonoyl-CoA, methacrylyl-CoA.
ACADSB controls production of 2-methylcrotonoyl-CoA [PMID 10832746, 11013134]; methacrylyl-CoA.
ACAT1 controls production of Coenzyme A, acetoacetyl-CoA.
ALDH2 controls production of NADH, methylmalonic acid.
ALDH6A1 controls production of propionyl-CoA [PMID 1527093, 10947204]; NADH; hydrogencarbonate [PMID 10947204].
AOX1 controls production of hydrogen peroxide [PMID 43154, 6380540, 11050152, 11306106, 14709625, 22279051]; methylmalonic acid.
AUH controls production of (3S)-3-hydroxy-3-methylglutaryl-CoA [PMID 3082934, 12434311].
BCAT1 controls production of 3-methyl-2-oxovaleric acid, 4-methyl-2-oxopentanoic acid, L-glutamic acid; 3-methyl-2-oxobutanoic acid [PMID 16141215].
BCKDHA controls production of 2-methyl-1-hydroxypropylthiamine diphosphate, 3-Methyl-1-hydroxybutyl-ThPP, S(8)-(2-methylbutanoyl)dihydrolipoamide, S(8)-(2-methylpropanoyl)dihydrolipoamide, S(8)-(3-methylbutanoyl)dihydrolipoamide, thiamine(1+) diphosphate.
BCKDHB controls production of S(8)-(2-methylpropanoyl)dihydrolipoamide [PMID 2699399, 9665099]; 2-methyl-1-hydroxypropylthiamine diphosphate, 3-Methyl-1-hydroxybutyl-ThPP, S(8)-(2-methylbutanoyl)dihydrolipoamide, S(8)-(3-methylbutanoyl)dihydrolipoamide, thiamine(1+) diphosphate.
DBT controls production of 2-methylbutanoyl-CoA, dihydrolipoamide, isobutyryl-CoA, isovaleryl-CoA.
DLD controls production of NADH, hydron; lipoamide [PMID 15355973].
ECHS1 controls production of (2S,3S)-3-hydroxy-2-methylbutanoyl-CoA, (S)-methylmalonaldehydic acid, 3-methylbut-2-enoyl-CoA; (S)-3-hydroxyisobutyryl-CoA [PMID 9073515, 26251176].
HIBADH controls production of (S)-methylmalonaldehydic acid.
HIBCH controls production of (S)-3-hydroxyisobutyric acid, Coenzyme A.
HMGCL controls production of acetoacetic acid [PMID 8440722]; acetyl-CoA.
HMGCS2 controls production of Coenzyme A; (3S)-3-hydroxy-3-methylglutaryl-CoA [PMID 1358203, 7893153, 11479731].
HSD17B10 controls production of (2S,3S)-3-hydroxy-2-methylbutanoyl-CoA; 2-methylacetoacetyl-CoA [PMID 12696021, 15342248].
IVD controls production of 3-methylbut-2-enoyl-CoA.
Each of MCCC1, MCCC2 controls production of trans-3-methylglutaconyl-CoA [PMID 7356336, 11170888, 11181649, 11406611, 16023992].
MCEE controls production of (R)-methylmalonyl-CoA [PMID 11481338, 13934211].
MMUT controls production of succinyl-CoA.
OXCT1 controls production of acetoacetyl-CoA, succinic acid.
Each of PCCA, PCCB controls production of (S)-methylmalonyl-CoA [PMID 6765947, 13752080, 16023992].
Coenzyme A reacts with (S)-methylmalonaldehydic acid, 2-methylacetoacetyl-CoA, NAD(+), S(8)-(2-methylbutanoyl)dihydrolipoamide, S(8)-(2-methylpropanoyl)dihydrolipoamide, S(8)-(3-methylbutanoyl)dihydrolipoamide, water.
acetoacetic acid reacts with succinyl-CoA.
acetoacetyl-CoA reacts with acetyl-CoA, water.
acetyl-CoA reacts with water.
water reacts with (S)-methylmalonaldehydic acid, NAD(+).
Each of 3-methylbut-2-enoyl-CoA, propionyl-CoA reacts with hydrogencarbonate.
Each of L-leucine, L-valine, L-isoleucine reacts with 2-oxoglutaric acid.
NAD(+) reacts with (S)-methylmalonaldehydic acid, dihydrolipoamide.
L-glutamic acid reacts with (S)-methylmalonaldehydic acid.
Each of 3-methyl-2-oxobutanoic acid, 3-methyl-2-oxovaleric acid, 4-methyl-2-oxopentanoic acid reacts with thiamine(1+) diphosphate.
lipoamide reacts with 2-methyl-1-hydroxypropylthiamine diphosphate, 3-Methyl-1-hydroxybutyl-ThPP.
2-oxoglutaric acid reacts with (S)-3-aminoisobutyric acid.
2-methyl-1-hydroxypropylthiamine diphosphate reacts with 3-Methyl-1-hydroxybutyl-ThPP.
Found in complexes with one another: BCKDHA, BCKDHB [PMID 3593587, 10745006, 14681455, 17329260].

Genes (30): ABAT, ACAA2, ACAD8, ACADM, ACADS, ACADSB, ACAT1, ALDH2, ALDH6A1, AOX1, AUH, BCAT1, BCKDHA, BCKDHB, DBT, DLD, ECHS1, HIBADH, HIBCH, HMGCL, HMGCS2, HSD17B10, IVD, MCCC1, MCCC2, MCEE, MMUT, OXCT1, PCCA, PCCB
Small molecules (47): (2S,3S)-3-hydroxy-2-methylbutanoyl-CoA; (3S)-3-hydroxy-3-methylglutaryl-CoA; (R)-methylmalonyl-CoA; (S)-3-aminoisobutyric acid; (S)-3-hydroxyisobutyric acid; (S)-3-hydroxyisobutyryl-CoA; (S)-methylmalonaldehydic acid; (S)-methylmalonyl-CoA; 2-methyl-1-hydroxypropylthiamine diphosphate; 2-methylacetoacetyl-CoA; 2-methylbutanoyl-CoA; 2-methylcrotonoyl-CoA; 2-oxoglutaric acid; 3-Methyl-1-hydroxybutyl-ThPP; 3-hydroxyisovaleryl-CoA; 3-methyl-2-oxobutanoic acid; 3-methyl-2-oxovaleric acid; 3-methylbut-2-enoyl-CoA; 4-methyl-2-oxopentanoic acid; Coenzyme A; L-glutamic acid; L-isoleucine; L-leucine; L-valine; NAD(+); NADH; S(8)-(2-methylbutanoyl)dihydrolipoamide; S(8)-(2-methylpropanoyl)dihydrolipoamide; S(8)-(3-methylbutanoyl)dihydrolipoamide; acetoacetic acid; acetoacetyl-CoA; acetyl-CoA; dihydrolipoamide; hydrogen peroxide; hydrogencarbonate; hydron; isobutyryl-CoA; isovaleryl-CoA; lipoamide; methacrylyl-CoA; methylmalonic acid; propionyl-CoA; succinic acid; succinyl-CoA; thiamine(1+) diphosphate; trans-3-methylglutaconyl-CoA; water

Pathway: Isovaleric Aciduria